Relations of Homo sapiens (S)-3-aminoisobutyric acid in Recon X, through Pathway Commons
These relations were computed from reaction records, so a cited paper may support only one of the underlying steps.

(S)-3-aminoisobutyric acid is produced from 2-methyl-3-oxopropanoate; L-glutamate(1-).
(S)-3-aminoisobutyric acid is used to produce 2-methyl-3-oxopropanoate; L-glutamate(1-).
(S)-3-aminoisobutyric acid reacts with 2-oxoglutarate(2-).